Increase, Oxidative Stress leads to Increase, Cytotoxicity (hepatocytes)
Key event relationship 3829, AOP-Wiki
Upstream event: Increase, Oxidative Stress
Downstream event: Increase, Cytotoxicity (hepatocytes)

Part of:
- Binding and activation of AhR/PPARγ lead to lipid metabolism disorders (AOP 646)